Pathway: N(7)-methylguanine-tRNA biosynthesis
Organism: Coprothermobacter proteolyticus (strain ATCC 35245 / DSM 5265 / OCM 4 / BT)

Class: tRNA modification

Member: tRNA (guanine-N(7)-)-methyltransferase, gene trmB (COPRO5265_0563), UniProt B5Y822, EC 2.1.1.33
  guanosine(46) in tRNA + S-adenosyl-L-methionine = N(7)-methylguanosine(46) in tRNA + S-adenosyl-L-homocysteine [RHEA:42708]
  Function: Catalyzes the formation of N(7)-methylguanine at position 46 (m7G46) in tRNA.
  Evidence for the pathway: by sequence model
